CTU2 (Homo sapiens): relations recorded in HumanCyc
Pathway Commons derived these pairs by rule from the database's reactions. Any PMIDs belong to those reactions, and may not test the pair.

CTU2 catalyses a step that follows the step catalysed by ALKBH8 [PMID 19151091, 20123966]; TRMT112 [PMID 19151091, 20123966].
CTU2 catalyses a step that precedes the step catalysed by AK1 [PMID 19151091]; AK2 [PMID 19151091]; AK3 [PMID 19151091]; AK4 [PMID 19151091]; AK5 [PMID 10215863, 19151091]; AK7 [PMID 19151091]; AK8 [PMID 19151091]; AMPD1 [PMID 19151091]; AMPD2 [PMID 7646062, 15646034, 19151091]; AMPD3 [PMID 19151091]; NT5C1A [PMID 8967393, 11133996, 19151091]; NT5C1B [PMID 19151091]; NT5C2 [PMID 19151091]; NT5C3A [PMID 19151091]; NT5E [PMID 19151091].
CTU2 changes the state of URM1 [PMID 19017811, 19151091].
CTU2 controls production of adenosine 5'-monophosphate(2-) [PMID 19151091].
CTU2 is in a complex with CTU1.